2-Furoyl-CoA (cpd00629) in ModelSEED biochemistry

formula C26H34N7O18P3S, charge -4, mass 858.0; SMILES CC(C)(COP(=O)([O-])OP(=O)([O-])OC[C@H]1O[C@@H](n2cnc3c(N)ncnc32)[C@H](O)[C@@H]1OP(=O)([O-])[O-])[C@@H](O)C(=O)NCCC(=O)NCCSC(=O)c1ccco1; InChIKey IIKOXWXMCPEVLL-DJVIHCHSSA-J

Synonyms: 2-furoyl-coenzyme A tetraanion; 2-furoyl-coenzyme A(4-); 2-furylformyl-CoA(4-); 3'-phosphonatoadenosine 5'-{3-[(3R)-4-{[3-({2-[(furan-2-carbonyl)sulfanyl]ethyl}amino)-3-oxopropyl]amino}-3-hydroxy-2,2-dimethyl-4-oxobutyl] diphosphate}

KEGG C00845; MetaCyc CPD-73; ChEBI 57333

Formed in:
- ATP + CoA + 2-Furoate <=> PPi + AMP + 2-Furoyl-CoA (rxn02140, EC 6.2.1.31)
- ATP + CoA + 2-Furoate <=> ADP + 2-Furoyl-CoA + phosphate-group (rxn23379)
- ATP + CoA + 2-Furoate <=> ADP + Phosphate + 2-Furoyl-CoA (rxn45274)
Consumed in:
- H2O + 2-Furoyl-CoA + A <=> S-(5-Hydroxy-2-furoyl)-CoA + AH2 (rxn06291, EC 1.3.99.8)
- H2O + 2-Furoyl-CoA + Acceptor <=> H+ + S-(5-Hydroxy-2-furoyl)-CoA + Donor-H2 (rxn17386, EC 1.3.99.8)
- H2O + 2-Furoyl-CoA + Sulfur-Acceptors <=> 3 H+ + S-(5-Hydroxy-2-furoyl)-CoA + Donor-H2 (rxn49415)